Target: PLA1A
Organism: Homo sapiens
Identifier: Q53H76
Protein name: Phospholipase A1 member A

Regulation collected from pathway and interaction resources:
AR (Androgen receptor) regulates transcription of PLA1A [HTRIdb; PMID 20610535]
FOXP3 (Forkhead box protein P3) regulates transcription of PLA1A [HTRIdb; PMID 20554955]

Intercellular roles and location: ecm, intracellular, secreted, secreted enzyme